Butylated Hydroxytoluene
Equus caballus, Comparative Toxicogenomics Database, MeSH D002084

Interactions in context:
- Butylated Hydroxytoluene inhibits the reaction [MB protein modified form results in increased oxidation of Arachidonic Acid] (PMID 2498331)
- Butylated Hydroxytoluene inhibits the reaction [[MB protein modified form results in increased oxidation of Arachidonic Acid] which results in increased chemical synthesis of Malondialdehyde] (PMID 2498331)
